MNXR184501: acyl-CoA 5-desaturase

Reaction: (5Z,11Z,14Z)-eicosatrienoyl-CoA + 2 FERRICYTOCHROME-B5 + 2 H2O = (11Z,14Z)-eicosadienoyl-CoA + 2 FERROCYTOCHROME-B5 + O2
Not balanced or not checked.
EC numbers: 1.14.19.37 (acyl-CoA 5-desaturase)

The same reaction in each source database:
- ModelSEED rxn42239: O2 + 2 H+ + (11Z,14Z)-Icosadienoyl-CoA + 2 FERROCYTOCHROME-B5 = 2 H2O + (5Z,11Z,14Z)-icosa-5,11,14-trienoyl-CoA + 2 FERRICYTOCHROME-B5
